# RILP
Organism: Homo sapiens
Identifier: Q96NA2
Protein name: Rab-interacting lysosomal protein

Regulation collected from pathway and interaction resources:
1. Binding partners, no direction known: RAB7A [BioGRID, DIP, HINT, HPRD, IntAct, Lit-BM-17; PMID 25908847, 18787122, 11179213, 11448994, 15933719, 25445562, 25500191, 26496610, 30721249, 33961781, 36476874, 32814053, 25080504, 26911690]; RILP [HINT, HPRD; PMID 15933719, 15996637]

Intercellular roles and location: intracellular